Pathway figure: In PD, the molecular mechanism of ERS involves the interaction of multiple factors
Paper: Parkinson’s Disease: The Neurodegenerative Enigma Under the “Undercurrent” of Endoplasmic Reticulum Stress. Xiangrui Kong, et al. Int J Mol Sci. 2025 Apr;26(7). PMC11989508, F3
Candidate Homo sapiens genes, from OCR of the figure and alias matching: EIF2A, FAM171A2, THBS1, LRRK2

Caption: In PD, the molecular mechanism of ERS involves the interaction of multiple factors. The vicious cycle between alpha syn and ERS, where gene mutations or abnormal aggregation of alpha syn (such as A53T, A30P) lead to misfolding and the formation of LBs, directly triggering ERS (upregulation of GRP78 and CHOP expression). Meanwhile, ERS activates the UPR pathway, further promoting alpha syn aggregation and forming a positive feedback loop. Knocking out FAM171A2 can block the pathological spread of α-syn and improve symptoms. PET tracer [18F]-F0502B can visualize alpha syn aggregation. LRRK2 gene mutations drive ERS through the THBS1/TGF-β1 pathway. Common LRRK2 mutations (such as G2019S) enhance kinase activity, upregulate THBS1 expression, and bind to TGF-β1 to activate its signaling pathway, disrupting UPR homeostasis and leading to elevated ERS markers and mitochondrial damage. The synergistic protective effect of Parkin and PINK1, ERS-induced Parkin expression, clears misfolded proteins through the UPS and initiates mitochondrial autophagy, reducing the ERS burden; PINK1 regulates mitochondrial Ca2+ homeostasis and synergizes with Parkin to clear damaged mitochondria and reduce ROS production. Lack of Parkin or PINK1 can exacerbate ERS sensitivity and neuronal apoptosis. (“p” represents phosphorylation; ↑ represents increase; ↓ represents decrease)
